Lead
Bos taurus, Comparative Toxicogenomics Database, MeSH D007854

Lead results in increased expression of mRNA:
- SLC39A1, SLC39A13, SLC39A3, SLC39A8, SLC39A9 (PMID 36328539)

Lead results in increased expression of protein:
- GOT1, GPT (PMID 16822533)
- SLC39A8 (PMID 36328539)

Lead results in decreased expression of protein:
- ALB (PMID 16822533)

Lead results in increased phosphorylation of protein:
- NFKBIA (PMID 36328539)

Lead affects the localization of protein:
- RELA (PMID 36328539)

Lead results in decreased expression of mRNA:
- SLC39A10 (PMID 36328539)

Interactions in context:
- Lead affects the reaction [Catechin binds to ALB protein] (PMID 22024460)
- Lead affects the reaction [taxifolin binds to ALB protein] (PMID 22301163)
- Lead results in decreased expression of and results in increased phosphorylation of NFKBIA protein (PMID 36328539)
- Lead inhibits the reaction [PON1 protein results in increased metabolism of Paraoxon] (PMID 24563030)
- RELA protein affects the reaction [Lead results in increased expression of SLC39A8 mRNA] (PMID 36328539)
- [lead nitrate results in increased abundance of Lead] which results in increased expression of SLC39A8 mRNA (PMID 34822840)
- SLC39A8 protein affects the susceptibility to Lead (PMID 36328539)

Effects on cell and tissue processes:
- [SLC39A8 protein affects the susceptibility to Lead] which affects lactate dehydrogenase activity, in Aorta, Endothelial Cells, Cells, Cultured (PMID 36328539)
